Organisms with evidence: not recorded in this copy
Source: MetaCyc

Steps:
1. feruperare + oxygen + a reduced [NADPH-hemoprotein reductase] => (E,E)-piperate + H2O + an oxidized [NADPH-hemoprotein reductase] (EC 1.14.19)
   enzyme: (E,E)-piperate synthase, gene not recorded
2. (E,E)-piperate + coenzyme A + ATP => (E,E)-piperoyl-CoA + ADP + phosphate (EC 6.2.1)
   enzyme: piperic acid coenzyme A ligase, gene not recorded
3. piperidine + (E,E)-piperoyl-CoA => H+ + piperine + coenzyme A (EC 2.3.1.145)
   enzyme: piperidine piperoyltransferase, gene not recorded

Pathway name: piperine biosynthesis

Identifier: PWY-5752
Pathway class: Pyrrolidine, Piperidine and Pyridine Alkaloid Biosynthesis
Expected taxonomic range: Piperaceae
Expected taxonomic range: Piperaceae
